(S)-propane-1,2-diol degradation

5 reactions in ModelSEED biochemistry, ordered through shared intermediates.

1. ATP:propanoate phosphotransferase (rxn00985): ATP + Propionate <=> ADP + Propionyl phosphate. EC 2.7.2.1, 2.7.2.15; dG'0 8.2 +/- 0.7 kcal/mol (eQuilibrator)
2. propanoyl-CoA:phosphate propanoyltransferase (rxn00670): Phosphate + Propionyl-CoA <=> CoA + Propionyl phosphate. EC 2.3.1.-, 2.3.1.222, 2.3.1.8
3. propane-1,2-diol hydro-lyase (rxn15325): (S)-Propane-1,2-diol => H2O + Propanal. EC 4.2.1.28; dG'0 -9.2 +/- 0.8 kcal/mol (Group contribution)
4. Propane-1,3-diol:NAD+ 1-oxidoreductase (rxn01710): NADH + H+ + Propanal <=> NAD + Optal. EC 1.1.1.1, 1.1.1.202
5. propanal:NAD+ oxidoreductase (CoA-acylating) (rxn09944): NAD + CoA + Propanal <=> NADH + H+ + Propionyl-CoA. EC 1.2.1.-, 1.2.1.87

Classes: Fermentation to Propanoate; Alcohol Degradation; Fermentation to Short-Chain Fatty Acids; ; Generation of Precursor Metabolite and Energy; Degradation/Utilization/Assimilation